MIPOL1: innate immunity interactions
Curated in InnateDB. Organism: Homo sapiens.

ATP5O interacts with MIPOL1 (physical association). two hybrid, PMID 25416956
BYSL interacts with MIPOL1 (physical association). two hybrid, PMID 25416956